# tyrocidine synthetase II
KEGG ortholog K16123
Symbol: tycB

Pathways
* Nonribosomal peptide structures (map01054)

Functional classification
* KEGG Orthology (KO) > Brite Hierarchies > Protein families: metabolism > Polyketide biosynthesis proteins
* Polyketide biosynthesis proteins > Nonribosomal peptide synthetase (NRPS) > Linear NRPS > Tyrocidine synthetase

References
* Mootz HD and Marahiel MA. The tyrocidine biosynthesis operon of Bacillus brevis: complete nucleotide sequence and biochemical characterization of functional internal adenylation domains. J Bacteriol 179:6843-50 (1997) PMID:9352938
* Luo L et al. Timing of epimerization and condensation reactions in nonribosomal peptide assembly lines: kinetic analysis of phenylalanine activating elongation modules of tyrocidine synthetase B. Biochemistry 41:9184-96 (2002) doi:10.1021/bi026047+
